Rab2a: innate immunity interactions
Curated in InnateDB. Organism: Mus musculus.

Eed interacts with Rab2a (physical association). coimmunoprecipitation, stem cell, embryo, PMID 24457600; affinity chromatography technology, PMID 24457600